Type: complex
Organism: Homo sapiens

Targets:
1. [this complex] up-regulates Cell_shape (phenotype) (indirect). PMID 24302288
2. [this complex] down-regulates Membrane_disruption (phenotype) (indirect). PMID 24302288
3. [this complex] up-regulates F-actin_assembly (phenotype) by binding. PMID 24302288

Regulator: Non-erythrocytic spectrin
Identifier: SIGNOR-C385
Members: SPTAN1, SPTB